# antitoxin ParD2
KEGG ortholog K19094
Symbol: parD2

Genes in model organisms
Mycobacterium tuberculosis H37Rv: parD2
